Pathway: tRNA-queuosine biosynthesis
Organism: Acinetobacter baumannii (strain ACICU)

Class: tRNA modification

Member: S-adenosylmethionine:tRNA ribosyltransferase-isomerase, gene queA (ACICU_03161), UniProt B2HYN4, EC 2.4.99.17
  7-aminomethyl-7-carbaguanosine(34) in tRNA + S-adenosyl-L-methionine = epoxyqueuosine(34) in tRNA + adenine + L-methionine + 2 H(+) [RHEA:32155]
  Location: Cytoplasm
  Function: Transfers and isomerizes the ribose moiety from AdoMet to the 7-aminomethyl group of 7-deazaguanine (preQ1-tRNA) to give epoxyqueuosine (oQ-tRNA).
  Evidence for the pathway: by sequence model
Member: NADPH-dependent 7-cyano-7-deazaguanine reductase, gene queF (ACICU_02514), UniProt B2HUZ6, EC 1.7.1.13
  7-aminomethyl-7-carbaguanine + 2 NADP(+) = 7-cyano-7-carbaguanine + 2 NADPH + 3 H(+) [RHEA:13409]
  Location: Cytoplasm
  Evidence for the pathway: by sequence model
Member: Queuine tRNA-ribosyltransferase, gene tgt (ACICU_03164), UniProt B2HYN7, EC 2.4.2.29
  7-aminomethyl-7-carbaguanine + guanosine(34) in tRNA = 7-aminomethyl-7-carbaguanosine(34) in tRNA + guanine [RHEA:24104]
  Cofactors: Zn(2+)
  Evidence for the pathway: by sequence model
